References for The Bacillus subtilis φ29 Holin (φ29 Holin) Family (TC 1.E.10)

Mondal, A. and A.B. Kolomeisky. (2025). Why Antiholins? Thermodynamic and Kinetic Arguments to Explain the Robustness of Bacteriophage Cell Lysis. J Phys Chem Lett 16: 2920-2926.
Shi, Y., Y. Yan, W. Ji, B. Du, X. Meng, H. Wang, and J. Sun. (2012). Characterization and determination of holin protein of Streptococcus suis bacteriophage SMP in heterologous host. Virol J 9: 70.
Steiner, M., W. Lubitz, and U. Bläsi. (1993). The missing link in phage lysis of gram-positive bacteria: gene 14 of Bacillus subtilis phage phi 29 encodes the functional homolog of lambda S protein. J. Bacteriol. 175: 1038-1042.
Tedin, K., A. Resch, M. Steiner, and U. Bläsi. (1995). Dual translational start motif evolutionarily conserved in the holin gene of Bacillus subtilis phage phi 29. Virology 206: 479-484.